# tyramine:L-glutamate gamma-ligase (ADP-forming)
KEGG reaction R10902

Equation
ATP + Tyramine + L-Glutamate <=> ADP + Orthophosphate + gamma-Glutamyltyramine

Compounds
  ATP (C00002, C10H16N5O13P3)
  ADP (C00008, C10H15N5O10P2)
  Orthophosphate (C00009, H3PO4)
  L-Glutamate (C00025, C5H9NO4)
  Tyramine (C00483, C8H11NO)
  gamma-Glutamyltyramine (C20926, C13H18N2O4)

Substrate-product pairs
  ATP / ADP (RC00002)
  L-Glutamate / gamma-Glutamyltyramine (RC00090)
  Tyramine / gamma-Glutamyltyramine (RC00096)

Pathways
  Methane metabolism (map00680)
  Metabolic pathways (map01100)
  Biosynthesis of cofactors (map01240)

Modules
  Methanofuran biosynthesis (M00935)

Enzymes
  tyramine---L-glutamate ligase (EC 6.3.4.24)

Orthologs
  tyramine---L-glutamate ligase (mfnD, K06914)

Cross-references
  RHEA: 43547
